Regulon: NiaR regulon
Organism: Thermotoga neapolitana DSM 4359
Source: RegPrecise 3
Regulator type: Transcription factor
Regulation mode: repressor
Size: 5 genes in 2 operons
Method: comparative genomics reconstruction; positions are relative to the first gene's start codon
Biological process: NAD biosynthesis
Effector: Niacin
Regulator family: NiaR
Regulator locus tag: CTN_0856
Regulog: NiaR - Thermotogales

Regulated operons:
Operon niaR-niaP
  Site: TTTACAGCAGGTGTAAA at -27 (score 6.9)
  niaR (CTN_0856): NAD biosynthesis transcription regulator, HTH_11 family
  niaP (CTN_0855): Niacin transporter NiaP
Operon nadB-nadA-nadC
  Site: TTTACAGCAGGTGTAAA at -19 (score 6.9)
  nadB (CTN_0745): L-aspartate oxidase (EC 1.4.3.16)
  nadA (CTN_0744): Quinolinate synthase A (EC 2.5.1.72)
  nadC (CTN_0742): Nicotinate-nucleotide carboxylatingpyrophosphorylase (EC 2.4.2.19)
